HMGN2: innate immunity interactions
Curated in InnateDB. Organism: Homo sapiens.

- DEFB4A interacts with HMGN2 (transcriptional regulation). chromatin immunoprecipitation assay, epithelial cell of lung, lung adenocarcinoma cell line, PMID 21518253